7,8-dihydroneopterin triphosphate biosynthesis in Thermobifida fusca (strain YX)

Class: Cofactor biosynthesis

Sub-pathway: 7,8-dihydroneopterin triphosphate from GTP
Step 1 of 1: GTP cyclohydrolase 1, gene folE (Tfu_2894), UniProt Q47KU5, EC 3.5.4.16
  GTP + H2O = 7,8-dihydroneopterin 3'-triphosphate + formate + H(+) [RHEA:17473]
  Evidence for the pathway: by sequence model
